Candidate Homo sapiens genes, from OCR of the figure and alias matching: DECR1, H2BC21, QDPR, PAH, DNAH5, PCBD1, DNAI1, DNAAF3

Caption: Transporters and enzymes common to L. major, T. brucei and C. fasciculata are coloured in green; enzymes common to L. major and C. fasciculata are shown in pink. An unknown oxygen dependent essential metabolite “Y” is proposed to account for retention of the cyclical pathway. Abbreviations: FBT, folate biopterin transporter; PTR1, pterdine reductase; qDPR, quinonoid dihydropteridine reductase; PAH, phenylalanine hydroxylase; PCD, pterin carbinolamine dehydratase
Paper: Comparative metabolism of conjugated and unconjugated pterins in Crithidia, Leishmania and African trypanosomes. Han B. Ong, et al. PLoS Negl Trop Dis. 2025 Jul;19(7). PMC12327612, F7
Pathway figure: Biopterin metabolic pathways in trypanosomatids
